Acute Kidney Injury and Maladaptive Tubular Repair Leading to Renal Fibrosis
Acute Kidney Injury and Maladaptive Tubular Repair Leading to Renal Fibrosis. Samuel Mon-Wei Yu, et al. Curr Opin Nephrol Hypertens. ;29(3):310-318. PMC7363449, F1

Scheme of novel pathways in AKI to CKD progression. (1) Cell cycle arrest and senescence: in overt renal tubular injuries, cellular senescence/TASCC formation is present in proximal tubular cells, resulting in a profibrotic cell cycle arrest at the G2/M phase. Deletion of DDR protein such as ATR in proximal tubules exacerbates maladaptive repair. (2) Inflammation: inflammatory responses after AKI upregulates cytokine/chemokine release including IL-1 and TNF-α, which subsequently activates downstream MyD88-mediated NF-κB production and necrosome formation. Complement activation, increased lymphangiogenesis and persistent infiltration of immune cells, also have been implicated in AKI to CKD transition. (3) Hypoxia: reduced O2 delivery and vascular rarefaction contribute to hypoxia-mediated tubular injuries. Increased miR-493 is associated with G2/M arrest, and the deletion of FoxO3 leads to increased autophagy and oxidative stress. (4) Hippo/YAP/TAZ pathway: secretion of TGF-β after AKI increases the nuclear accumulation of TAZ, and activates myofibroblast in concert with CTGF, leading to maladaptive repair and interstitial fibrosis. (5) Mitochondrial dysfunction: dysregulated fatty acid oxidation (FAO) leads to reduced ATP generation and excessive oxidative stress. Lack of phosphorylated ACC increased malonyl-CoA formation, which inhibits free fatty acid utilization by blocking CPT1 transporter. Translocation of mtDNA during tubular injury triggers the STING pathway, enhancing cytokine production and inflammation. ATR, Ataxia Telangiectasia mutated and Rad3-related; TASCC, rapamycin (TOR)-autophagy spatial coupling compartment; RIPK1, receptor-interacting serine-threonine protein kinase; MLKL, mixed lineage kinase domain-like; STMN-1, Stathmin-1; TGF-β, transforming growth factor-beta; CTGF, connective tissue growth factor; YAP, yes-associated protein; TAZ, transcriptional coactivator with PDZ-binding motif; ACC, acetyl-CoA carboxylase; CPT, carnitine palmitoyl transferase; STING, cGAS-stimulator of interferon genes.

Candidate Homo sapiens genes, from OCR of the figure and alias matching: STMN1, MYD88, RIPK1, ATR
Candidate Mus musculus genes, from OCR of the figure and alias matching: Mir493, Stmn1, Myd88, Ripk1, Acc, Atr
